Receptor: GRIN3B
Organism: Homo sapiens
Protein name: Glutamate receptor ionotropic, NMDA 3B

Ligands in cell-cell communication lists:
- L-Glutamic acid: listed by MEBOCOST, MetaLinksDB; metabolite receptor; metabolite activation; score 910
- D-Serine: listed by MetaLinksDB; metabolite inhibition; score 964
- Glu (made or released through GLS+SLC17A6+SLC17A7+SLC17A8): listed by NeuronChatDB; Neurotransmitter
- Halothane: listed by MetaLinksDB; metabolite inhibition; score 820
- L-Aspartic acid: listed by MetaLinksDB; metabolite activation; score 899
- Orphenadrine: listed by MetaLinksDB; metabolite inhibition; score 800